bifunctional non-homologous end joining protein LigD
KEGG ortholog K01971
Symbol: ligD
EC: 6.5.1.1

[Reactions catalysed]
ATP + DNA(n) + 5'-Phospho-DNA(m) <=> AMP + Diphosphate + DNA(n+m) (R00381)

[Pathways]
Non-homologous end-joining (map03450)

[Functional classification]
KEGG Orthology (KO) > Brite Hierarchies > Protein families: genetic information processing > DNA repair and recombination proteins
Enzymes > 6. Ligases > 6.5  Forming phosphoric-ester bonds > 6.5.1  Ligases that form phosphoric-ester bonds (only sub-subclass identified to date) > 6.5.1.1  DNA ligase (ATP)
DNA repair and recombination proteins > Prokaryotic type > DSBR (double strand breaks repair) > NHEJ (non-homologous end-joining) > Two-component NHEJ DNA repair complex

[Genes in model organisms]
Bacillus subtilis subsp. subtilis 168: ligD
Mycobacterium tuberculosis H37Rv: ligD, Rv3730c
Pseudomonas aeruginosa PAO1: ATP-dependent DNA ligase

[Cross-references]
COG: COG1793 COG3285
GO: 0003910

[References]
Weller GR et al. Identification of a DNA nonhomologous end-joining complex in bacteria. Science 297:1686-9 (2002) doi:10.1126/science.1074584
Wang ST et al. The forespore line of gene expression in Bacillus subtilis. J Mol Biol 358:16-37 (2006) doi:10.1016/j.jmb.2006.01.059
Moeller R et al. Role of DNA repair by nonhomologous-end joining in Bacillus subtilis spore resistance to extreme dryness, mono- and polychromatic UV, and ionizing radiation. J Bacteriol 189:3306-11 (2007) doi:10.1128/JB.00018-07
